Organism: Homo sapiens
EC: 3.5.1.98, 3.5.1.-
Location: Nucleus
General function: Involved in histone deacetylase activity
Specific function: Forms transcriptional repressor complexes by associating with MAD, SIN3, YY1 and N-COR. Interacts in the late S-phase of DNA-replication with DNMT1 in the other transcriptional repressor complex composed of DNMT1, DMAP1, PCNA, CAF1. Deacetylates TSHZ3 and regulates its transcriptional repressor activity
Domains: Hist_deacetyl (PF00850)

Associated metabolites
Butyric acid (PMID 17258775); Lovastatin (PMID 18381445); Vorinostat (PMID 17694093)

Gene Ontology
Function: catalytic activity; hydrolase activity, acting on carbon-nitrogen (but not peptide) bonds, in linear amides; histone deacetylase activity; hydrolase activity, acting on carbon-nitrogen (but not peptide) bonds; hydrolase activity
Process: histone deacetylation; metabolic process; macromolecule metabolic process; macromolecule modification; protein modification process; post-translational protein modification; protein amino acid deacetylation

References
PMID 14574404, PMID 14702039, PMID 15489334, PMID 19608861, PMID 18669648, PMID 19690332, PMID 18691976, PMID 19369195, PMID 17081983, PMID 19413330, PMID 17287340, PMID 19007248, PMID 16565220, PMID 10545197, PMID 12670868, PMID 15060175, PMID 12493763, PMID 10888872, PMID 19343227, PMID 8917507, PMID 10904264, PMID 11331609, PMID 11533236, PMID 11739383, PMID 12176973, PMID 12140263, PMID 12724404, PMID 15456770, PMID 15927959, PMID 16820529, PMID 19182791

Protein: Histone deacetylase 2 (gene HDAC2, UniProt Q92769, HMDBP09107, locus 6q21); also called HD2